Equation: N-acetyl-alpha-D-glucosamine 1-phosphate + UTP + H(+) = UDP-N-acetyl-alpha-D-glucosamine + diphosphate
Left side:
- N-acetyl-alpha-D-glucosamine 1-phosphate [N-acetyl-α-D-glucosamine 1-phosphate(2−)]: CHEBI:57776; formula C8H14NO9P, charge -2; SMILES CC(=O)N[C@H]1[C@@H](OP(=O)([O-])[O-])O[C@H](CO)[C@@H](O)[C@@H]1O
- UTP [UTP(4−)]: CHEBI:46398; formula C9H11N2O15P3, charge -4; SMILES O=c1ccn([C@@H]2O[C@H](COP(=O)([O-])OP(=O)([O-])OP(=O)([O-])[O-])[C@@H](O)[C@H]2O)c(=O)[nH]1
- H(+) [hydron]: CHEBI:15378; formula H, charge 1; SMILES [H+]
Right side:
- UDP-N-acetyl-alpha-D-glucosamine [UDP-N-acetyl-α-D-glucosamine(2−)]: CHEBI:57705; formula C17H25N3O17P2, charge -2; SMILES CC(=O)N[C@H]1[C@@H](OP(=O)([O-])OP(=O)([O-])OC[C@H]2O[C@@H](n3ccc(=O)[nH]c3=O)[C@H](O)[C@@H]2O)O[C@H](CO)[C@@H](O)[C@@H]1O
- diphosphate [diphosphate(3−)]: CHEBI:33019; formula HO7P2, charge -3; SMILES O=P([O-])([O-])OP(=O)([O-])O
Reaction SMILES (left to right): CC(=O)N[C@H]1[C@@H](OP(=O)([O-])[O-])O[C@H](CO)[C@@H](O)[C@@H]1O.O=C1C=CN([C@@H]2O[C@H](COP(=O)([O-])OP(=O)([O-])OP(=O)([O-])[O-])[C@@H](O)[C@H]2O)C(=O)N1.[H+]>>CC(=O)N[C@H]1[C@@H](OP(=O)([O-])OP(=O)([O-])OC[C@H]2O[C@@H](N3C=CC(=O)NC3=O)[C@H](O)[C@@H]2O)O[C@H](CO)[C@@H](O)[C@@H]1O.O=P([O-])([O-])OP(=O)([O-])O
Status: approved, chemically balanced.
Specific form of: a monosaccharide 1-phosphate + UTP + H(+) = a UDP-monosaccharide + diphosphate (RHEA:13205)

- Limosilactobacillus fermentum (strain NBRC 3956 / LMG 18251) (Lactobacillus fermentum): glmU (B2GFE2; by sequence model)
- Limosilactobacillus reuteri (strain DSM 20016) (Lactobacillus reuteri): glmU (A5VI16; by sequence model)
- Limosilactobacillus reuteri subsp. reuteri (strain JCM 1112) (Lactobacillus reuteri): glmU (B2G5J5; by sequence model)
- Listeria innocua serovar 6a (strain ATCC BAA-680 / CLIP 11262): glmU (Q92F69; by sequence model)
- Listeria monocytogenes serotype 4a (strain HCC23): glmU (B8DGM7; by sequence model)
- Listeria monocytogenes serotype 4b (strain CLIP80459): glmU (C1KYD1; by sequence model)
- Listeria monocytogenes serotype 4b (strain F2365): glmU (Q724L5; by sequence model)
- Listeria monocytogenes serovar 1/2a (strain ATCC BAA-679 / EGD-e): glmU (Q8YAD4; by sequence model)
- Listeria welshimeri serovar 6b (strain ATCC 35897 / DSM 20650 / CCUG 15529 / CIP 8149 / NCTC 11857 / SLCC 5334 / V8): glmU (A0AF03; by sequence model)
- Mannheimia succiniciproducens (strain KCTC 0769BP / MBEL55E): glmU (Q65R54; by sequence model)
- Maricaulis maris (strain MCS10) (Caulobacter maris): glmU (Q0AR24; by sequence model)
- Marinobacter nauticus (strain ATCC 700491 / DSM 11845 / VT8) (Marinobacter aquaeolei): glmU (A1U7H2; by sequence model)
- Marinomonas sp. (strain MWYL1): glmU (A6VTC6; by sequence model)
- Mesorhizobium japonicum (strain LMG 29417 / CECT 9101 / MAFF 303099) (Mesorhizobium loti (strain MAFF 303099)): glmU (Q98LX2; by sequence model)
- Methanococcus aeolicus (strain ATCC BAA-1280 / DSM 17508 / OCM 812 / Nankai-3): Maeo_0642 (A6UUQ4)
- Methanococcus maripaludis (strain C5 / ATCC BAA-1333): MmarC5_0513 (A4FX98)
- Methanococcus maripaludis (strain C7 / ATCC BAA-1331): MmarC7_0329 (A6VG23)
- Methanococcus maripaludis (strain DSM 14266 / JCM 13030 / NBRC 101832 / S2 / LL): MMP1076 (Q6LYB5)
- Methanococcus vannielii (strain ATCC 35089 / DSM 1224 / JCM 13029 / OCM 148 / SB): Mevan_0399 (A6UP85)
- Methylibium petroleiphilum (strain ATCC BAA-1232 / LMG 22953 / PM1): glmU (A2SD80; by sequence model)
- Methylobacillus flagellatus (strain ATCC 51484 / DSM 6875 / VKM B-1610 / KT): glmU (Q1GXN2; by sequence model)
- Methylococcus capsulatus (strain ATCC 33009 / NCIMB 11132 / Bath): glmU (Q60CR2; by sequence model)
- Micrococcus luteus (strain ATCC 4698 / DSM 20030 / JCM 1464 / CCM 169 / CCUG 5858 / IAM 1056 / NBRC 3333 / NCIMB 9278 / NCTC 2665 / VKM Ac-2230) (Micrococcus lysodeikticus): glmU (C5C9D1; by sequence model)
- Microcystis aeruginosa (strain NIES-843 / IAM M-2473): glmU (B0JJ82; by sequence model)
- Moorella thermoacetica (strain ATCC 39073 / JCM 9320): glmU (Q2RMC5; by sequence model)
- Mus musculus (Mouse): Uap1 (Q91YN5; physiological direction left-to-right; by similarity)
- Mycobacterium avium (strain 104): glmU (A0QBW9; by sequence model)
- Mycobacterium bovis (strain ATCC BAA-935 / AF2122/97): glmU (Q7VF00; by sequence model)
- Mycobacterium bovis (strain BCG / Pasteur 1173P2): glmU (A1KHF6; by sequence model)
- Mycobacterium bovis (strain BCG / Tokyo 172 / ATCC 35737 / TMC 1019): glmU (C1AM09; by sequence model)
- Mycobacterium leprae (strain Br4923): glmU (B8ZU67; by sequence model)
- Mycobacterium leprae (strain TN): glmU (Q9CD44; by sequence model)
- Mycobacterium marinum (strain ATCC BAA-535 / M): glmU (B2HDJ0; by sequence model)
- Mycobacterium sp. (strain JLS): glmU (A3Q5G5; by sequence model)
- Mycobacterium sp. (strain KMS): glmU (A1UL17; by sequence model)
- Mycobacterium sp. (strain MCS): glmU (Q1B431; by sequence model)
- Mycobacterium tuberculosis (strain ATCC 25177 / H37Ra): glmU (A5U161; by sequence model)
- Mycobacterium tuberculosis (strain CDC 1551 / Oshkosh): glmU (P9WMN2; by sequence model)
- Mycobacterium ulcerans (strain Agy99): glmU (A0PW60; by sequence model)
- Mycolicibacterium gilvum (strain PYR-GCK) (Mycobacterium gilvum (strain PYR-GCK)): glmU (A4T6M7; by sequence model)
- Mycolicibacterium paratuberculosis (strain ATCC BAA-968 / K-10) (Mycobacterium paratuberculosis): glmU (Q741V3; by sequence model)
- Mycolicibacterium smegmatis (strain ATCC 700084 / mc(2)155) (Mycobacterium smegmatis): glmU (A0R3C7; by sequence model)
- Mycolicibacterium vanbaalenii (strain DSM 7251 / JCM 13017 / BCRC 16820 / KCTC 9966 / NRRL B-24157 / PYR-1) (Mycobacterium vanbaalenii): glmU (A1TEF5; by sequence model)
- Myxococcus xanthus (strain DK1622): glmU (Q1DCI1; by sequence model)
- Nautilia profundicola (strain ATCC BAA-1463 / DSM 18972 / AmH): glmU (B9LAA1; by sequence model)
- Neisseria gonorrhoeae: glmU (Q50986; by sequence model)
- Neisseria gonorrhoeae (strain ATCC 700825 / FA 1090): glmU (Q5F577; by sequence model)
- Neisseria meningitidis serogroup A / serotype 4A (strain DSM 15465 / Z2491): glmU (Q9JWN3; by sequence model)
- Neisseria meningitidis serogroup B (strain ATCC BAA-335 / MC58): glmU (Q9K1P3; by sequence model)
- Neisseria meningitidis serogroup C (strain 053442): glmU (A9LZT7; by sequence model)
- Neisseria meningitidis serogroup C / serotype 2a (strain ATCC 700532 / DSM 15464 / FAM18): glmU (A1KR65; by sequence model)
- Nitratidesulfovibrio vulgaris (strain ATCC 29579 / DSM 644 / CCUG 34227 / NCIMB 8303 / VKM B-1760 / Hildenborough) (Desulfovibrio vulgaris): glmU (Q728D5; by sequence model)
- Nitratidesulfovibrio vulgaris (strain DP4) (Desulfovibrio vulgaris): glmU (A1VAZ5; by sequence model)
- Nitratidesulfovibrio vulgaris (strain DSM 19637 / Miyazaki F) (Desulfovibrio vulgaris): glmU (B8DKH2; by sequence model)
- Nitratiruptor sp. (strain SB155-2): glmU (A6Q403; by sequence model)
- Nitrobacter hamburgensis (strain DSM 10229 / NCIMB 13809 / X14): glmU (Q1QME9; by sequence model)
- Nitrobacter winogradskyi (strain ATCC 25391 / DSM 10237 / CIP 104748 / NCIMB 11846 / Nb-255): glmU (Q3SRP6; by sequence model)
- Nitrosococcus oceani (strain ATCC 19707 / BCRC 17464 / JCM 30415 / NCIMB 11848 / C-107): glmU (Q3J6N3; by sequence model)
- Nitrosomonas europaea (strain ATCC 19718 / CIP 103999 / KCTC 2705 / NBRC 14298): glmU (Q82XP7; by sequence model)
- Nitrosomonas eutropha (strain DSM 101675 / C91 / Nm57): glmU (Q0AJA8; by sequence model)
- Nitrosospira multiformis (strain ATCC 25196 / NCIMB 11849 / C 71): glmU (Q2YCA1; by sequence model)
- Nocardia farcinica (strain IFM 10152): glmU (Q5YQ11; by sequence model)
- Nostoc punctiforme (strain ATCC 29133 / PCC 73102): glmU (B2IU73; by sequence model)
- Nostoc sp. (strain PCC 7120 / SAG 25.82 / UTEX 2576): glmU (Q8YQB2; by sequence model)
- Novosphingobium aromaticivorans (strain ATCC 700278 / DSM 12444 / CCUG 56034 / CIP 105152 / NBRC 16084 / F199): glmU (Q2G929; by sequence model)
- Oceanobacillus iheyensis (strain DSM 14371 / CIP 107618 / JCM 11309 / KCTC 3954 / HTE831): glmU (Q8CXP9; by sequence model)
- Oenococcus oeni (strain ATCC BAA-331 / PSU-1): glmU (Q04DS4; by sequence model)
- Oleidesulfovibrio alaskensis (strain ATCC BAA-1058 / DSM 17464 / G20) (Desulfovibrio alaskensis): glmU (Q313W4; by sequence model)
- Paenarthrobacter aurescens (strain TC1): glmU (A1R4G1; by sequence model)
- Paraburkholderia phymatum (strain DSM 17167 / CIP 108236 / LMG 21445 / STM815) (Burkholderia phymatum): glmU (B2JIL7; by sequence model)
- Paraburkholderia phytofirmans (strain DSM 17436 / LMG 22146 / PsJN) (Burkholderia phytofirmans): glmU (B2T6U5; by sequence model)
- Paraburkholderia xenovorans (strain LB400): glmU (Q13T65; by sequence model)
- Paracidovorax citrulli (strain AAC00-1) (Acidovorax citrulli): glmU (A1TUE2; by sequence model)
- Paracoccus denitrificans (strain Pd 1222): glmU (A1AZN6; by sequence model)
- Paramagnetospirillum magneticum (strain ATCC 700264 / AMB-1) (Magnetospirillum magneticum): glmU (Q2W7U1; by sequence model)
- Parasynechococcus marenigrum (strain WH8102): glmU (Q7U7I0; by sequence model)
- Parvibaculum lavamentivorans (strain DS-1 / DSM 13023 / NCIMB 13966): glmU (A7HXP0; by sequence model)
- Pasteurella multocida (strain Pm70): glmU (Q9CK29; by sequence model)
- Pectobacterium atrosepticum (strain SCRI 1043 / ATCC BAA-672) (Erwinia carotovora subsp. atroseptica): glmU (Q6CYJ8; by sequence model)
- Pectobacterium carotovorum subsp. carotovorum (strain PC1): glmU (C6DJH5; by sequence model)
- Pediococcus pentosaceus (strain ATCC 25745 / CCUG 21536 / LMG 10740 / 183-1w): glmU (Q03HD2; by sequence model)
- Pelobacter propionicus (strain DSM 2379 / NBRC 103807 / OttBd1): glmU (A1ALB2; by sequence model)
- Pelotomaculum thermopropionicum (strain DSM 13744 / JCM 10971 / SI): glmU (A5D662; by sequence model)
- Photobacterium profundum (strain SS9): glmU (Q6LLH1; by sequence model)
- Photorhabdus laumondii subsp. laumondii (strain DSM 15139 / CIP 105565 / TT01) (Photorhabdus luminescens subsp. laumondii): glmU (Q7NA96; by sequence model)
- Picosynechococcus sp. (strain ATCC 27264 / PCC 7002 / PR-6) (Agmenellum quadruplicatum): glmU (B1XLT6; by sequence model)
- Polaromonas naphthalenivorans (strain CJ2): glmU (A1VJM6; by sequence model)
- Polaromonas sp. (strain JS666 / ATCC BAA-500): glmU (Q12FR3; by sequence model)
- Priestia megaterium (Bacillus megaterium): glmU (P28017)
- Prochlorococcus marinus (strain AS9601): glmU (A2BQ92; by sequence model)
- Prochlorococcus marinus (strain MIT 9211): glmU (A9BAV8; by sequence model)
- Prochlorococcus marinus (strain MIT 9215): glmU (A8G3X7; by sequence model)
- Prochlorococcus marinus (strain MIT 9301): glmU (A3PBY5; by sequence model)
- Prochlorococcus marinus (strain MIT 9312): glmU (Q31BS3; by sequence model)
- Prochlorococcus marinus (strain MIT 9313): glmU (Q7V8F2; by sequence model)
- Prochlorococcus marinus (strain MIT 9515): glmU (A2BVS4; by sequence model)
- Prochlorococcus marinus (strain NATL2A): glmU (Q46LT9; by sequence model)
- Prochlorococcus marinus (strain SARG / CCMP1375 / SS120): glmU (Q7VBP2; by sequence model)
- Prochlorococcus marinus subsp. pastoris (strain CCMP1986 / NIES-2087 / MED4): glmU (Q7V274; by sequence model)
- Proteus mirabilis (strain HI4320): glmU (B4F0E9; by sequence model)
- Pseudarthrobacter chlorophenolicus (strain ATCC 700700 / DSM 12829 / CIP 107037 / JCM 12360 / KCTC 9906 / NCIMB 13794 / A6) (Arthrobacter chlorophenolicus): glmU (B8HFD9; by sequence model)
- Pseudoalteromonas atlantica (strain T6c / ATCC BAA-1087): glmU (Q15P09; by sequence model)
- Pseudoalteromonas translucida (strain TAC 125): glmU (Q3IK30; by sequence model)
- Pseudomonas aeruginosa (strain ATCC 15692 / DSM 22644 / CIP 104116 / JCM 14847 / LMG 12228 / 1C / PRS 101 / PAO1): glmU (Q9HT22; by sequence model)
- Pseudomonas aeruginosa (strain LESB58): glmU (B7V789; by sequence model)
- Pseudomonas aeruginosa (strain UCBPP-PA14): glmU (Q02DF6; by sequence model)
- Pseudomonas entomophila (strain DSM 28517 / CCUG 61470 / CECT 7985 / L48): glmU (Q1I2I9; by sequence model)
- Pseudomonas fluorescens (strain ATCC BAA-477 / NRRL B-23932 / Pf-5): glmU (Q4K3B1; by sequence model)
- Pseudomonas fluorescens (strain Pf0-1): glmU (Q3K443; by sequence model)
- Pseudomonas fluorescens (strain SBW25): glmU (C3K1E4; by sequence model)
- Pseudomonas paraeruginosa (strain DSM 24068 / PA7) (Pseudomonas aeruginosa (strain PA7)): glmU (A6VF30; by sequence model)
- Pseudomonas putida (strain ATCC 47054 / DSM 6125 / CFBP 8728 / NCIMB 11950 / KT2440): glmU (Q88BX6; by sequence model)
- Pseudomonas putida (strain ATCC 700007 / DSM 6899 / JCM 31910 / BCRC 17059 / LMG 24140 / F1): glmU (A5WBA1; by sequence model)
- Pseudomonas putida (strain GB-1): glmU (B0KRA6; by sequence model)
- Pseudomonas savastanoi pv. phaseolicola (strain 1448A / Race 6) (Pseudomonas syringae pv. phaseolicola (strain 1448A / Race 6)): glmU (Q48BG7; by sequence model)
- Pseudomonas syringae pv. syringae (strain B728a): glmU (Q4ZL26; by sequence model)
- Pseudomonas syringae pv. tomato (strain ATCC BAA-871 / DC3000): glmU (Q87TT6; by sequence model)
- Pseudothermotoga lettingae (strain ATCC BAA-301 / DSM 14385 / NBRC 107922 / TMO) (Thermotoga lettingae): glmU (A8F4D4; by sequence model)
- Psychrobacter arcticus (strain DSM 17307 / VKM B-2377 / 273-4): glmU (Q4FPY8; by sequence model)
- Psychrobacter cryohalolentis (strain ATCC BAA-1226 / DSM 17306 / VKM B-2378 / K5): glmU (Q1Q830; by sequence model)
- Psychrobacter sp. (strain PRwf-1): glmU (A5WHT0; by sequence model)
- Psychromonas ingrahamii (strain DSM 17664 / CCUG 51855 / 37): glmU (A1SZH6; by sequence model)
- Ralstonia nicotianae (strain ATCC BAA-1114 / GMI1000) (Ralstonia solanacearum): glmU (Q8Y304; by sequence model)
- Ralstonia pickettii (strain 12J): glmU (B2UD47; by sequence model)
- Rhizobium etli (strain ATCC 51251 / DSM 11541 / JCM 21823 / NBRC 15573 / CFN 42): glmU (Q2K8G2; by sequence model)
- Rhizobium etli (strain CIAT 652): glmU (B3PZN3; by sequence model)
- Rhizobium johnstonii (strain DSM 114642 / LMG 32736 / 3841) (Rhizobium leguminosarum bv. viciae): glmU (Q1MGP8; by sequence model)
- Rhizobium leguminosarum bv. trifolii (strain WSM2304): glmU (B5ZP51; by sequence model)
- Rhizobium meliloti (strain 1021) (Ensifer meliloti) (Sinorhizobium meliloti): glmU (Q92PS3; by sequence model)
- Rhizobium rhizogenes (strain K84 / ATCC BAA-868) (Agrobacterium radiobacter): glmU (B9JF80; by sequence model)
- Rhizorhabdus wittichii (strain DSM 6014 / CCUG 31198 / JCM 15750 / NBRC 105917 / EY 4224 / RW1) (Sphingomonas wittichii): glmU (A5VF26; by sequence model)
- Rhodococcus jostii (strain RHA1): glmU (Q0S4N3; by sequence model)
- Rhodococcus opacus (strain B4): glmU (C1AY41; by sequence model)
- Rhodopseudomonas palustris (strain ATCC BAA-98 / CGA009): glmU (Q6N6F8; by sequence model)
- Rhodopseudomonas palustris (strain BisA53): glmU (Q07MW2; by sequence model)
- Rhodopseudomonas palustris (strain BisB18): glmU (Q214N1; by sequence model)
- Rhodopseudomonas palustris (strain BisB5): glmU (Q136Z3; by sequence model)
- Rhodopseudomonas palustris (strain HaA2): glmU (Q2IW53; by sequence model)
- Rhodopseudomonas palustris (strain TIE-1): glmU (B3QIT8; by sequence model)
- Rhodospirillum rubrum (strain ATCC 11170 / ATH 1.1.1 / DSM 467 / LMG 4362 / NCIMB 8255 / S1): glmU (Q2RPX0; by sequence model)
- Rippkaea orientalis (strain PCC 8801 / RF-1) (Cyanothece sp. (strain PCC 8801)): glmU (B7JVE8; by sequence model)
- Roseobacter denitrificans (strain ATCC 33942 / OCh 114) (Erythrobacter sp. (strain OCh 114)) (Roseobacter denitrificans): glmU (Q163N8; by sequence model)
- Rubrobacter xylanophilus (strain DSM 9941 / JCM 11954 / NBRC 16129 / PRD-1): glmU (Q1AXL7; by sequence model)
- Ruegeria pomeroyi (strain ATCC 700808 / DSM 15171 / DSS-3) (Silicibacter pomeroyi): glmU (Q5LPQ1; by sequence model)
- Ruegeria sp. (strain TM1040) (Silicibacter sp.): glmU (Q1GIQ5; by sequence model)
- Ruthia magnifica subsp. Calyptogena magnifica: glmU (A1AXS8; by sequence model)
- Saccharophagus degradans (strain 2-40 / ATCC 43961 / DSM 17024): glmU (Q21DL5; by sequence model)
- Salmonella agona (strain SL483): glmU (B5EYZ3; by sequence model)
- Salmonella arizonae (strain ATCC BAA-731 / CDC346-86 / RSK2980): glmU (A9MJS2; by sequence model)
- Salmonella choleraesuis (strain SC-B67): glmU (Q57HY1; by sequence model)
- Salmonella dublin (strain CT_02021853): glmU (B5FN29; by sequence model)
- Salmonella enteritidis PT4 (strain P125109): glmU (B5QUS1; by sequence model)
- Salmonella gallinarum (strain 287/91 / NCTC 13346): glmU (B5RFW6; by sequence model)
- Salmonella heidelberg (strain SL476): glmU (B4TAW9; by sequence model)
- Salmonella newport (strain SL254): glmU (B4SYC8; by sequence model)
- Salmonella paratyphi A (strain AKU_12601): glmU (B5BIN3; by sequence model)
- Salmonella paratyphi A (strain ATCC 9150 / SARB42): glmU (Q5PKV8; by sequence model)
- Salmonella paratyphi B (strain ATCC BAA-1250 / SPB7): glmU (A9MXA3; by sequence model)
- Salmonella schwarzengrund (strain CVM19633): glmU (B4TN27; by sequence model)
- Salmonella typhi: glmU (Q8Z2Q3; by sequence model)
- Salmonella typhimurium (strain LT2 / SGSC1412 / ATCC 700720): glmU (Q8ZKX0; by sequence model)
- Schizosaccharomyces pombe (strain 972 / ATCC 24843) (Fission yeast): uap1 (O94617)
- Serratia proteamaculans (strain 568): glmU (A8G7N0; by sequence model)
- Shewanella amazonensis (strain ATCC BAA-1098 / SB2B): glmU (A1SBT8; by sequence model)
- Shewanella baltica (strain OS155 / ATCC BAA-1091): glmU (A3DAR2; by sequence model)
- Shewanella baltica (strain OS185): glmU (A6WUI8; by sequence model)
- Shewanella baltica (strain OS195): glmU (A9KX04; by sequence model)
- Shewanella baltica (strain OS223): glmU (B8EDU8; by sequence model)
- Shewanella denitrificans (strain OS217 / ATCC BAA-1090 / DSM 15013): glmU (Q12HQ5; by sequence model)
- Shewanella frigidimarina (strain NCIMB 400): glmU (Q07VU6; by sequence model)
- Shewanella halifaxensis (strain HAW-EB4): glmU (B0TQE8; by sequence model)
- Shewanella loihica (strain ATCC BAA-1088 / PV-4): glmU (A3QJQ7; by sequence model)
- Shewanella oneidensis (strain ATCC 700550 / JCM 31522 / CIP 106686 / LMG 19005 / NCIMB 14063 / MR-1): glmU (Q8E8C2; by sequence model)
- Shewanella pealeana (strain ATCC 700345 / ANG-SQ1): glmU (A8HAG0; by sequence model)
- Shewanella piezotolerans (strain WP3 / JCM 13877): glmU (B8CVU0; by sequence model)
- Shewanella putrefaciens (strain CN-32 / ATCC BAA-453): glmU (A4YCH6; by sequence model)
- Shewanella sediminis (strain HAW-EB3): glmU (A8G1W3; by sequence model)
- Shewanella sp. (strain ANA-3): glmU (A0L2S6; by sequence model)
- Shewanella sp. (strain MR-4): glmU (Q0HD81; by sequence model)
- Shewanella sp. (strain MR-7): glmU (Q0HPG3; by sequence model)
- Shewanella sp. (strain W3-18-1): glmU (A1RQA8; by sequence model)
- Shewanella woodyi (strain ATCC 51908 / MS32): glmU (B1KQ31; by sequence model)
- Shigella boydii serotype 18 (strain CDC 3083-94 / BS512): glmU (B2TUP5; by sequence model)
- Shigella boydii serotype 4 (strain Sb227): glmU (Q31UN0; by sequence model)
- Shigella dysenteriae serotype 1 (strain Sd197): glmU (Q329R9; by sequence model)
- Shigella flexneri: glmU (Q83IY3; by sequence model)
- Shigella flexneri serotype 5b (strain 8401): glmU (Q0SYU6; by sequence model)
- Shigella sonnei (strain Ss046): glmU (Q3YVN4; by sequence model)
- Shouchella clausii (strain KSM-K16) (Alkalihalobacillus clausii): glmU (Q5WAD9; by sequence model)
- Sinorhizobium fredii (strain NBRC 101917 / NGR234): glmU (C3MCF7; by sequence model)
- Sinorhizobium medicae (strain WSM419) (Ensifer medicae): glmU (A6U9C1; by sequence model)
- Sodalis glossinidius (strain morsitans): glmU (Q2NQ84; by sequence model)
- Solibacter usitatus (strain Ellin6076): glmU (Q01YD9; by sequence model)
- Sorangium cellulosum (strain So ce56) (Polyangium cellulosum (strain So ce56)): glmU (A9FSV7; by sequence model)
- Sphingopyxis alaskensis (strain DSM 13593 / LMG 18877 / RB2256) (Sphingomonas alaskensis): glmU (Q1GTD8; by sequence model)
- Staphylococcus aureus (strain COL): glmU (Q5HIH6; by sequence model)
- Staphylococcus aureus (strain MRSA252): glmU (Q6GJH2; by sequence model)
- Staphylococcus aureus (strain MSSA476): glmU (Q6GBY9; by sequence model)
- Staphylococcus aureus (strain MW2): glmU (Q8NXZ7; by sequence model)
- Staphylococcus aureus (strain Mu50 / ATCC 700699): glmU (Q99WA4; by sequence model)
- Staphylococcus aureus (strain N315): glmU (Q7A7B4; by sequence model)
- Staphylococcus aureus (strain NCTC 8325 / PS 47): glmU (Q2G0S3; by sequence model)
- Staphylococcus aureus (strain USA300): glmU (Q2FJE2; by sequence model)
- Staphylococcus aureus (strain bovine RF122 / ET3-1): glmU (Q2YVU6; by sequence model)
- Staphylococcus carnosus (strain TM300): glmU (B9DLD6; by sequence model)
- Staphylococcus epidermidis: glmU (Q937Z1; by sequence model)
- Staphylococcus epidermidis (strain ATCC 12228 / FDA PCI 1200): glmU (Q8CMT0; by sequence model)
- Staphylococcus epidermidis (strain ATCC 35984 / DSM 28319 / BCRC 17069 / CCUG 31568 / BM 3577 / RP62A): glmU (Q5HRQ6; by sequence model)
- Staphylococcus haemolyticus (strain JCSC1435): glmU (Q4L3F6; by sequence model)
- Staphylococcus saprophyticus subsp. saprophyticus (strain ATCC 15305 / DSM 20229 / NCIMB 8711 / NCTC 7292 / S-41): glmU (Q49V08; by sequence model)
- Stenotrophomonas maltophilia (strain K279a): glmU (B2FHY5; by sequence model)
- Stenotrophomonas maltophilia (strain R551-3): glmU (B4SJR6; by sequence model)
- Streptococcus agalactiae serotype III (strain NEM316): glmU (Q8E409; by sequence model)
- Streptococcus agalactiae serotype Ia (strain ATCC 27591 / A909 / CDC SS700): glmU (Q3JZY6; by sequence model)
- Streptococcus agalactiae serotype V (strain ATCC BAA-611 / 2603 V/R): glmU (Q8DYE6; by sequence model)
- Streptococcus equi subsp. zooepidemicus (strain ATCC 35246 / C74-63): glmU (Q8GQP7; by sequence model)
- Streptococcus gordonii (strain Challis / ATCC 35105 / BCRC 15272 / CH1 / DL1 / V288): glmU (A8AY88; by sequence model)
- Streptococcus mutans serotype c (strain ATCC 700610 / UA159): glmU (Q8DSX2; by sequence model)
- Streptococcus pneumoniae (strain 70585): glmU (C1C6W6; by sequence model)
- Streptococcus pneumoniae (strain ATCC BAA-255 / R6): glmU (Q8DQ18; by sequence model)
- Streptococcus pneumoniae (strain Hungary19A-6): glmU (B1IBE8; by sequence model)
- Streptococcus pneumoniae (strain JJA): glmU (C1CDY3; by sequence model)
- Streptococcus pneumoniae (strain Taiwan19F-14): glmU (C1CRR4; by sequence model)
- Streptococcus pneumoniae serotype 19F (strain G54): glmU (B5E4A8; by sequence model)
- Streptococcus pneumoniae serotype 2 (strain D39 / NCTC 7466): glmU (Q04KU2; by sequence model)
- Streptococcus pneumoniae serotype 4 (strain ATCC BAA-334 / TIGR4): glmU (Q97R46; by sequence model)
- Streptococcus pyogenes serotype M1: glmU (Q9A163; by sequence model)
- Streptococcus pyogenes serotype M12 (strain MGAS2096): glmU (Q1JD75; by sequence model)
- Streptococcus pyogenes serotype M12 (strain MGAS9429): glmU (Q1JN46; by sequence model)
- Streptococcus pyogenes serotype M18 (strain MGAS8232): glmU (Q8P286; by sequence model)
- Streptococcus pyogenes serotype M28 (strain MGAS6180): glmU (Q48UZ1; by sequence model)
- Streptococcus pyogenes serotype M3 (strain ATCC BAA-595 / MGAS315): glmU (P0DB62; by sequence model)
- Streptococcus pyogenes serotype M3 (strain SSI-1): glmU (P0DB63; by sequence model)
- Streptococcus pyogenes serotype M4 (strain MGAS10750): glmU (Q1J847; by sequence model)
- Streptococcus pyogenes serotype M49 (strain NZ131): glmU (B5XK49; by sequence model)
- Streptococcus pyogenes serotype M5 (strain Manfredo): glmU (A2RG45; by sequence model)
- Streptococcus pyogenes serotype M6 (strain ATCC BAA-946 / MGAS10394): glmU (Q5XDJ2; by sequence model)
- Streptococcus sanguinis (strain SK36): glmU (A3CPC4; by sequence model)
- Streptococcus suis (strain 05ZYH33): glmU (A4VWR1; by sequence model)
- Streptococcus suis (strain 98HAH33): glmU (A4W313; by sequence model)
- Streptococcus thermophilus (strain ATCC BAA-250 / LMG 18311): glmU (Q5M5C8; by sequence model)
- Streptococcus thermophilus (strain ATCC BAA-491 / LMD-9): glmU (Q03LQ1; by sequence model)
- Streptococcus thermophilus (strain CNRZ 1066): glmU (Q5M0U2; by sequence model)
- Streptococcus uberis (strain ATCC BAA-854 / 0140J): glmU (B9DRD5; by sequence model)
- Streptomyces avermitilis (strain ATCC 31267 / DSM 46492 / JCM 5070 / NBRC 14893 / NCIMB 12804 / NRRL 8165 / MA-4680): glmU (Q82HE8; by sequence model)
- Streptomyces coelicolor (strain ATCC BAA-471 / A3(2) / M145): glmU (Q8CJX6; by sequence model)
- Streptomyces griseus subsp. griseus (strain JCM 4626 / CBS 651.72 / NBRC 13350 / KCC S-0626 / ISP 5235): glmU (B1VUI7; by sequence model)
- Stutzerimonas stutzeri (strain A1501) (Pseudomonas stutzeri): glmU (A4VS60; by sequence model)
- Sulfurimonas denitrificans (strain ATCC 33889 / DSM 1251) (Thiomicrospira denitrificans (strain ATCC 33889 / DSM 1251)): glmU (Q30RT9; by sequence model)
- Sulfurovum sp. (strain NBC37-1): glmU (A6QBC4; by sequence model)
- Symbiobacterium thermophilum (strain DSM 24528 / JCM 14929 / IAM 14863 / T): glmU (Q67JC8; by sequence model)
- Synechococcus elongatus (strain ATCC 33912 / PCC 7942 / FACHB-805) (Anacystis nidulans R2): glmU (Q31RJ9; by sequence model)
- Synechococcus sp. (strain ATCC 27144 / PCC 6301 / SAUG 1402/1) (Anacystis nidulans): glmU (Q5N2Q6; by sequence model)
- Synechococcus sp. (strain CC9311): glmU (Q0I9Y4; by sequence model)
- Synechococcus sp. (strain CC9605): glmU (Q3AKJ8; by sequence model)
- Synechococcus sp. (strain CC9902): glmU (Q3AVF3; by sequence model)
- Synechococcus sp. (strain JA-2-3B'a(2-13)) (Cyanobacteria bacterium Yellowstone B-Prime): glmU (Q2JII9; by sequence model)
- Synechococcus sp. (strain JA-3-3Ab) (Cyanobacteria bacterium Yellowstone A-Prime): glmU (Q2JVA4; by sequence model)
- Synechococcus sp. (strain RCC307): glmU (A5GT42; by sequence model)
- Synechocystis sp. (strain ATCC 27184 / PCC 6803 / Kazusa): glmU (Q55504; by sequence model)
- Syntrophomonas wolfei subsp. wolfei (strain DSM 2245B / Goettingen): glmU (Q0B0S9; by sequence model)
- Syntrophotalea carbinolica (strain DSM 2380 / NBRC 103641 / GraBd1) (Pelobacter carbinolicus): glmU (Q3A0D8; by sequence model)
- Thermoanaerobacter pseudethanolicus (strain ATCC 33223 / 39E) (Clostridium thermohydrosulfuricum): glmU (B0KBF5; by sequence model)
- Thermobifida fusca (strain YX): glmU (Q47SW5; by sequence model)
- Thermodesulfovibrio yellowstonii (strain ATCC 51303 / DSM 11347 / YP87): glmU (B5YHS4; by sequence model)
- Thermosipho africanus (strain TCF52B): glmU (B7IFM4; by sequence model)
- Thermosipho melanesiensis (strain DSM 12029 / CIP 104789 / BI429): glmU (A6LJD6; by sequence model)
- Thermosynechococcus vestitus (strain NIES-2133 / IAM M-273 / BP-1): glmU (Q8DLT5; by sequence model)
- Thermotoga maritima (strain ATCC 43589 / DSM 3109 / JCM 10099 / NBRC 100826 / MSB8): glmU (Q9X1W4; by sequence model)
- Thermotoga petrophila (strain ATCC BAA-488 / DSM 13995 / JCM 10881 / RKU-1): glmU (A5ILV3; by sequence model)
- Thermotoga sp. (strain RQ2): glmU (B1LBD9; by sequence model)
- Thermus thermophilus (strain ATCC 27634 / DSM 579 / HB8): glmU (Q5SLA8; by sequence model)
- Thermus thermophilus (strain ATCC BAA-163 / DSM 7039 / HB27): glmU (Q72LP1; by sequence model)
- Thioalkalivibrio sulfidiphilus (strain HL-EbGR7): glmU (B8GRB6; by sequence model)
- Thiobacillus denitrificans (strain ATCC 25259 / T1): glmU (Q3SF69; by sequence model)
- Tolumonas auensis (strain DSM 9187 / NBRC 110442 / TA 4): glmU (C4L8R0; by sequence model)
- Trichlorobacter lovleyi (strain ATCC BAA-1151 / DSM 17278 / SZ) (Geobacter lovleyi): glmU (B3E414; by sequence model)
- Trichodesmium erythraeum (strain IMS101): glmU (Q118R6; by sequence model)
- Trichormus variabilis (strain ATCC 29413 / PCC 7937) (Anabaena variabilis): glmU (Q3MC88; by sequence model)
- Tropheryma whipplei (strain TW08/27) (Whipple's bacillus): glmU (Q83NE5; by sequence model)
- Tropheryma whipplei (strain Twist) (Whipple's bacillus): glmU (Q83GR0; by sequence model)
- Vesicomyosocius okutanii subsp. Calyptogena okutanii (strain HA): glmU (A5CVK9; by sequence model)
- Vibrio campbellii (strain ATCC BAA-1116): glmU (A7N0Z7; by sequence model)
- Vibrio cholerae serotype O1 (strain ATCC 39315 / El Tor Inaba N16961): glmU (Q9KNH7; by sequence model)
- Vibrio cholerae serotype O1 (strain ATCC 39541 / Classical Ogawa 395 / O395): glmU (A5F461; by sequence model)
- Vibrio cholerae serotype O1 (strain M66-2): glmU (C3LSI7; by sequence model)
- Vibrio parahaemolyticus serotype O3:K6 (strain RIMD 2210633): glmU (Q87KB0; by sequence model)
- Vibrio vulnificus (strain CMCP6): glmU (Q8DDG6; by sequence model)
- Vibrio vulnificus (strain YJ016): glmU (Q7MGI2; by sequence model)
- Wigglesworthia glossinidia brevipalpis: glmU (Q8D3J1; by sequence model)
- Wolbachia pipientis wMel: glmU (Q73IM4; by sequence model)
- Wolbachia sp. subsp. Brugia malayi (strain TRS): glmU (Q5GTJ4; by sequence model)
- Wolinella succinogenes (strain ATCC 29543 / DSM 1740 / CCUG 13145 / JCM 31913 / LMG 7466 / NCTC 11488 / FDC 602W) (Vibrio succinogenes): glmU (Q7M7T9; by sequence model)
- Xanthobacter versatilis: glmU (A7INP6; by sequence model)
- Xanthomonas campestris pv. campestris (strain 8004): glmU (Q4UQF8; by sequence model)
- Xanthomonas campestris pv. campestris (strain ATCC 33913 / DSM 3586 / NCPPB 528 / LMG 568 / P 25): glmU (Q8PCZ1; by sequence model)
- Xanthomonas campestris pv. campestris (strain B100): glmU (B0RWB8; by sequence model)
- Xanthomonas citri pv. citri (strain 306): glmU (Q8PGH2; by sequence model)
- Xanthomonas euvesicatoria pv. vesicatoria (strain 85-10) (Xanthomonas campestris pv. vesicatoria): glmU (Q3BP20; by sequence model)
- Xanthomonas oryzae pv. oryzae (strain KACC10331 / KXO85): glmU (Q5H4Y0; by sequence model)
- Xanthomonas oryzae pv. oryzae (strain MAFF 311018): glmU (Q2P7P9; by sequence model)
- Xylella fastidiosa (strain 9a5c): glmU (Q9PE88; by sequence model)
- Xylella fastidiosa (strain M12): glmU (B0U595; by sequence model)
- Xylella fastidiosa (strain M23): glmU (B2I874; by sequence model)
- Xylella fastidiosa (strain Temecula1 / ATCC 700964): glmU (Q87E93; by sequence model)
- Yersinia enterocolitica serotype O:8 / biotype 1B (strain NCTC 13174 / 8081): glmU (A1JTC3; by sequence model)
- Yersinia pestis: glmU (Q8Z9S7; by sequence model)
- Yersinia pestis (strain Pestoides F): glmU (A4TSJ5; by sequence model)
- Yersinia pestis bv. Antiqua (strain Antiqua): glmU (Q1C097; by sequence model)
- Yersinia pestis bv. Antiqua (strain Nepal516): glmU (Q1CCH7; by sequence model)
- Yersinia pseudotuberculosis serotype I (strain IP32953): glmU (Q663R0; by sequence model)
- Yersinia pseudotuberculosis serotype IB (strain PB1/+): glmU (B2K849; by sequence model)
- Yersinia pseudotuberculosis serotype O:1b (strain IP 31758): glmU (A7FPD8; by sequence model)
- Yersinia pseudotuberculosis serotype O:3 (strain YPIII): glmU (B1JRN4; by sequence model)
- Zymomonas mobilis subsp. mobilis (strain ATCC 31821 / ZM4 / CP4): glmU (Q5NQ83; by sequence model)

Literature: PMID:20557289, PMID:9765219, PMID:19237750, PMID:8555230, PMID:8083170, PMID:11329257, PMID:10428949, PMID:19121323, PMID:11707391, PMID:17473010

Enzyme classification: EC 2.7.7.23, UDP-N-acetylglucosamine diphosphorylase
Gene Ontology function: GO:0003977 UDP-N-acetylglucosamine diphosphorylase activity
Cross-references: EcoCyc NAG1P-URIDYLTRANS-RXN; MetaCyc NAG1P-URIDYLTRANS-RXN; Reactome R-HSA-446204.3; KEGG R00416
Rhea entry RHEA:13509. (part 2 of 2)
